Title: In PI3K-Akt-mTOR signaling pathway, PI3K inhibits autophagy via activation of Akt
Influence of autophagy on the efficacy of radiotherapy. Shing Yau Tam, et al. Radiat Oncol. 2017;12:57. PMC5359955, Fig. 2

Title: In PI3K-Akt-mTOR signaling pathway, PI3K inhibits autophagy via activation of Akt. Akt promotes mTORC1 both directly and indirectly through inhibiting TSC complexes. mTORC1 directly inhibits autophagy as the final step. Legend: Green arrows represent activating or repressing processes for autophagy stimulation and red arrows represent activating or repressing processes for autophagy inhibition

Possible Homo sapiens genes, matched automatically to the figure's text: TSC1, RHEB, TSC2, MTOR, ATG13
